Target: TUBA1C
Organism: Homo sapiens
Identifier: Q9BQE3
Protein name: Tubulin alpha-1C chain

Regulation collected from pathway and interaction resources:
- PRKCA (Protein kinase C alpha type) acts on TUBA1C [PhosphoSite, iPTMnet; PMID 19406749, 24574051]
- ATAT1 (Alpha-tubulin N-acetyltransferase 1) activates TUBA1C [SIGNOR; PMID 29703898]
- ELP1+ELP2+ELP3+ELP4+ELP5+ELP6 complex activates TUBA1C [SIGNOR; PMID 19185337]
- MAP3K3 (Mitogen-activated protein kinase kinase kinase 3) acts on TUBA1C [PhosphoPoint, SPIKE; PMID 14743216]
- NUMA1 (Nuclear mitotic apparatus protein 1) activates TUBA1C [SIGNOR; PMID 11956313]
- TTL (Tubulin--tyrosine ligase) inhibits TUBA1C [SIGNOR; PMID 22020298]
- Signalling regulators without a cited paper, each activates TUBA1C: ESR1 [Wang]
- AR (Androgen receptor) regulates transcription of TUBA1C [HTRIdb; PMID 20610535]
- Small molecules without a cited paper, each acts on TUBA1C: 10629256, 11354606, 13342, 138911098, 148124, 249332, 36314, 5311, 5311497, 5978, 6445540, 9854073 [CancerDrugsDB]
- Acetylation at Lys40 by ATAT1 [SIGNOR; PMID 29703898]
- Phosphorylation at Ser158 by PRKCA [PhosphoSite]
- Phosphorylation at Ser165 by PRKCA [PhosphoSite]
- Binding partners, no direction known: TJP1 [DOMINO, SPIKE; PMID 16944923, 17145710]

Intercellular roles and location: intracellular